A KEGG ortholog group

Pathways
- ATP-dependent chromatin remodeling (map03082)

Diseases
- Williams-Beuren syndrome (H01439)

Functional classification
- KEGG Orthology (KO) > Brite Hierarchies > Protein families: genetic information processing > Chromosome and associated proteins
- Chromosome and associated proteins > Eukaryotic type > Chromatin remodeling factors > BAF complex
- Chromosome and associated proteins > Eukaryotic type > Chromatin remodeling factors > PBAF complex
- Chromosome and associated proteins > Eukaryotic type > Chromatin remodeling factors > GBAF(ncBAF) complex

Name of this ortholog: B-cell CLL/lymphoma 7 protein
KEGG ortholog K25605
Symbol: BCL7

Genes in model organisms
- Homo sapiens (human): BCL7A, BCL7C, BCL7B
- Mus musculus (house mouse): Bcl7b, Bcl7c, Bcl7a
- Drosophila melanogaster (fruit fly): Dmel_CG17252
- Caenorhabditis elegans (nematode): bcl-7
- Rattus norvegicus (rat): Bcl7c, Bcl7b, Bcl7a
- Danio rerio (zebrafish): bcl7ba, bcl7a, bcl7bb

References
- Jadayel DM et al. The BCL7 gene family: deletion of BCL7B in Williams syndrome. Gene 224:35-44 (1998) PMID:9931421
